Pathway figure: Interaction graph representing the reaction pathway of the regulatory network of pel-KdgR coupled model of the bacterium D
Paper: Toward a Quantitative Modeling of the Synthesis of the Pectate Lyases, Essential Virulence Factors in Dickeya dadantii. Wilfred D. Kepseu, et al. J Biol Chem. 2010 Sep 10;285(37):28565-28576. PMC2937882, F3

Caption: Interaction graph representing the reaction pathway of the regulatory network of pel-KdgR coupled model of the bacterium D. dadantii, obtained using the CellDesigner tool.
